Organism: Streptococcus pneumoniae (strain CGSP14)

Sub-pathway: carbamoyl phosphate from bicarbonate
Step 1 of 1: Carbamoyl phosphate synthase large chain, gene carB (SPCG_1239), UniProt B2IQ67, EC 6.3.4.16, 6.3.5.5
  hydrogencarbonate + L-glutamine + 2 ATP + H2O = carbamoyl phosphate + L-glutamate + 2 ADP + phosphate + 2 H(+) [RHEA:18633]
  hydrogencarbonate + NH4(+) + 2 ATP = carbamoyl phosphate + 2 ADP + phosphate + 2 H(+) [RHEA:18029]
  Cofactors: Mg(2+), Mn(2+)
  Evidence for the pathway: by sequence model

Pathway: L-arginine biosynthesis (amino-acid biosynthesis) in Streptococcus pneumoniae (strain CGSP14).
